MNXR196508: glucoside 3-dehydrogenase (cytochrome c)

Reaction: sucrose + 2 an oxidized c-type cytochrome = 2 H(+) + 3-dehydro-alpha-D-glucosyl beta-D-fructofuranoside + 2 a reduced c-type cytochrome
Mass and charge balanced.
Compounds:
- sucrose (MNXM1104180; chebi:17992), C12H22O11, charge 0, SMILES OC[C@H]1O[C@@](CO)(O[C@H]2O[C@H](CO)[C@@H](O)[C@H](O)[C@H]2O)[C@@H](O)[C@@H]1O
- an oxidized c-type cytochrome (MNXM230; metacycM:Cytochromes-C-Oxidized), C34H32FeN4O4S2*2, charge -1, SMILES [*]SC(C)C1=C(C)C2=CC3=C(C(C)S[*])C(C)=C4C=C5C(C)=C(CCC(=O)[O-])C6=[N+]5[Fe-]5(N7C(=CC1=[N+]25)C(C)=C(CCC(=O)[O-])C7=C6)N43
- H(+) (MNXM1; mnx:PROTON), H, charge 1, SMILES [H+]
- 3-dehydro-alpha-D-glucosyl beta-D-fructofuranoside (MNXM2937; chebi:17429), C12H20O11, charge 0, SMILES O=C1[C@@H](O)[C@@H](O[C@]2(CO)O[C@H](CO)[C@@H](O)[C@@H]2O)O[C@H](CO)[C@H]1O
- a reduced c-type cytochrome (MNXM731959; metacycM:Cytochromes-C-Reduced), C34H32FeN4O4S2*2, charge -2, SMILES [*]SC(C)C1=C(C)C2=CC3=C(C(C)S[*])C(C)=C4C=C5C(C)=C(CCC(=O)[O-])C6=[N+]5[Fe-2]5(N7C(=CC1=[N+]25)C(C)=C(CCC(=O)[O-])C7=C6)N43
EC numbers: 1.1.2.11 (glucoside 3-dehydrogenase (cytochrome c))

The same reaction in each source database:
- MetaCyc GLUCOSIDE-3-DEHYDROGENASE-RXN: sucrose + 2 an oxidized c-type cytochrome => 3'-dehydrosucrose + 2 a reduced c-type cytochrome + 2 H+
